Caption: Schematic representation of the proposed nucleotide sugar biosynthesis related to EPS production in K. baliensis. Starting with the phosphorylation of fructose to fructose-6-phosphate (6) or glucose to glucose-6-phosphate (1), these intermediates can be converted into mannose-6-phosphate (7) or glucose-1-phosphate (2), respectively. Mannose-6-phosphate can be further converted into mannose-1-phosphate (8) and finally into GDP-mannose. UGP (3) catalyzes the synthesis of UDP-glucose from glucose-1-phosphate. UDP-glucose can be further isomerized to UDP-galactose (4) or UDP-glucuronic acid (5). The proposed pathway for the biosynthesis of activated nucleotide sugar precursors is based on publications from Kornmann et al. [] and Pühler et al. []. The corresponding genomic locations of these respective genes are listed in Additional file : Table S2: gk-gene coding for a Glucokinase (EC 2.7.1.2); 2: pgm-gene coding for a Phosphoglucomutase (EC 5.4.2.2); 3: ugp-gene coding for an UDP-glucose-1-phosphate uridylyltransferase (EC 2.7.7.9); 4: galE-gene coding for an UDP-glucose-4-epimerase (EC 5.1.3.2); 5: ugd-gene coding for an UDP-glucose dehydrogenase (EC 1.1.1.22); 6: fk-gene coding for a Fructokinase (EC 2.7.1.4); 7: mpi-gene coding for a Mannose-6-phosphate isomerase (EC 5.3.1.8); 8: pmm-gene coding for a Phosphomannomutase (EC 5.4.2.8); 9: mpg-gene coding for a Mannose-1-phosphate guanyltransferase (EC 2.7.7.22)
Paper: Dissection of exopolysaccharide biosynthesis in Kozakia baliensis. Julia U. Brandt, et al. Microb Cell Fact. 2016;15:170. PMC5050591, F4
Pathway figure: Schematic representation of the proposed nucleotide sugar biosynthesis related to EPS production in K
